Organism: Pseudomonas aeruginosa PAO1
Location: Unknown
Specific function: heme binding, electron carrier activity

Protein: hypothetical protein (PA1941)